Organism: Mycolicibacterium thermoresistibile (strain ATCC 19527 / DSM 44167 / CIP 105390 / JCM 6362 / NCTC 10409 / 316) (Mycobacterium thermoresistibile)

Member: Hercynine oxygenase, gene egtB, UniProt G7CFI3, EC 1.14.99.50
  gamma-L-glutamyl-L-cysteine + hercynine + O2 = gamma-L-glutamyl-hercynylcysteine S-oxide + H2O [RHEA:42672] PMID:25597398
  Cofactors: Fe(2+)
  Evidence for the pathway: curator inference (PMID:25597398)

Pathway: ergothioneine biosynthesis (amino-acid biosynthesis) in Mycolicibacterium thermoresistibile (strain ATCC 19527 / DSM 44167 / CIP 105390 / JCM 6362 / NCTC 10409 / 316) (Mycobacterium thermoresistibile).
